E3 ubiquitin ligase: Nedd4 (neural precursor cell expressed, developmentally down-regulated 4)
Species: Mus musculus
Database: UbiBrowser, known E3 ligase substrates
Description: E3 family: HECT

Substrates (13):
- Bcl10 (B cell leukemia/lymphoma 10): PMID 22199232
- Cblb (Cbl proto-oncogene b): Nedd4 augments the adaptive immune response by promoting ubiquitin-mediated degradation of Cbl-b in activated T cells.; PMID 18931680
- Foxa1 (forkhead box A1): The binding relationships between NEDD4 and FOXA1, FOXA1 and microRNA (miRNA)-340-5p, and miR-340-5p and ATF1 were validated by Co-immunoprecipitation, chromatin immunoprecipitation and luciferase assays, and NEDD4 was demonstrated to trigger FOXA1 ubiquitination and degradation; PMID 33530829
- Gga3 (golgi associated, gamma adaptin ear containing, ARF binding protein 3): PMID 22199232
- Lyn (Lyn proto-oncogene, Src family tyrosine kinase): PMID 22199232
- Ndfip1 (Nedd4 family interacting protein 1): PMID 22199232
- Ndfip2 (Nedd4 family interacting protein 2): PMID 22199232
- Nedd4 (neural precursor cell expressed, developmentally down-regulated 4): PMID 22199232
- Pten (phosphatase and tensin homolog): PMID 22199232
- Snca (synuclein, alpha): Parkinson's disease-causing protein alpha-Synuclein (alpha-Syn) is ubiquitinated by the Nedd4 family and degraded by endosomes; PMID 32703111
- Syk (spleen tyrosine kinase): PMID 22199232
- Trpa1 (transient receptor potential cation channel, subfamily A, member 1): Mechanistically, O2 suppresses TRPA1 channel activity by protein internalization via O2-dependent proline hydroxylation and subsequent ubiquitination by an E3 ubiquitin ligase, NEDD4-1 (neural precursor cell-expressed developmentally down-regulated protein 4); PMID 32679097
- Vhl (von Hippel-Lindau tumor suppressor): Using proteomic analysis of the Daam2-VHL complex coupled with conditional genetic knockout mouse models, we further discovered that the E3 ubiquitin ligase Nedd4 is required for developmental myelination through stabilization of VHL via K63-linked ubiquitination; PMID 32792353
